Pathway figure: Schematic summary of the key signaling events involved in IR-prednisolone-induced apoptosis of liver cancer cells
Paper: γ-irradiated prednisolone promotes apoptosis of liver cancer cells via activation of intrinsic apoptosis signaling pathway. Fatuma Jumapili Ramadhani, et al. Mol Med Rep. 2021 Jun;23(6):425. PMC8047763, F6
Text mining of the figure suggests these Homo sapiens genes: BCL2, BAX, CASP1, CASP2, CASP8, CASP9, CASP14, CASP12, CASP3, CASP4, CASP5, CASP6, CASP7, CASP10

Caption: Schematic summary of the key signaling events involved in IR-prednisolone-induced apoptosis of liver cancer cells. IR-prednisolone, γ-irradiated prednisolone; HCC, hepatocellular carcinoma.
